MKC7 (SGD:S000002551)
Organism: Saccharomyces cerevisiae S288C
Type: Gene Ontology causal activity model

Annotated activities:
- MKC7 has aspartic-type endopeptidase activity [direct assay: PMID 10446224]
- MKC7 acts in signal transduction involved in filamentous growth [mutant phenotype: PMID 18591427]
- MKC7 acts in fungal-type cell wall organization [genetic interaction: PMID 16087741]
Other statements:
- MKC7 (located in fungal-type cell wall) [direct assay: PMID 10383953]
- MKC7 (located in fungal-type vacuole) [high throughput direct assay: PMID 26928762]